Reaction: holo-[citrate lyase ACP] + acetate = acetyl-[citrate lyase ACP] + H2O
Not balanced or not checked.
Compounds:
- holo-[citrate lyase ACP] (MNXM1089939; rheaG:10158)
- acetate (MNXM26; chebi:30089), C2H3O2, charge -1, SMILES CC(=O)[O-]
- acetyl-[citrate lyase ACP] (MNXM1090708; rheaG:13710)
- H2O (WATER; mnx:WATER), H2O, charge 0, SMILES [H]O[H]

The same reaction in each source database:
- Rhea: acetyl-[citrate lyase ACP] + H2O = holo-[citrate lyase ACP] + acetate + H(+)

Names: citrate-lyase deacetylase
EC numbers: 3.1.2.16 (citrate-lyase deacetylase)
Source identifiers: Rhea 13657
MetaNetX MNXR165614
